onion oil
Rattus norvegicus, Comparative Toxicogenomics Database, MeSH C051261

Effects on cell and tissue processes:
- onion oil inhibits the reaction [Nicotine results in increased membrane lipid catabolic process], in Liver (PMID 10509436, 10906423)
- onion oil inhibits the reaction [Nicotine results in increased membrane lipid catabolic process], in Lung (PMID 10509436, 10906423)
- onion oil inhibits the reaction [Nicotine results in increased membrane lipid catabolic process], in Heart (PMID 10509436, 10906423)
- onion oil inhibits the reaction [Nicotine results in increased membrane lipid catabolic process], in Kidney (PMID 10509436)
- onion oil inhibits the reaction [Nicotine results in increased response to oxidative stress], in Liver (PMID 10509436, 10906423)
- onion oil inhibits the reaction [Nicotine results in increased response to oxidative stress], in Kidney (PMID 10509436)
- onion oil inhibits the reaction [Nicotine results in increased response to oxidative stress], in Heart (PMID 10509436, 10906423)
- onion oil inhibits the reaction [Nicotine results in increased response to oxidative stress], in Lung (PMID 10509436, 10906423)
